# DMSP lyase
KEGG ortholog K28073
Symbol: dddD

Reactions catalysed:
- S,S-Dimethyl-beta-propiothetin + H2O <=> Dimethyl sulfide + 3-Hydroxypropanoate (R13452)

Pathways:
- Sulfur metabolism (map00920)
- Metabolic pathways (map01100)
- Microbial metabolism in diverse environments (map01120)
- Sulfur cycle (map01320)

Modules:
- Dimethylsulfoniopropionate (DMSP) degradation, cleavage pathway, DMSP => acetyl-CoA (M00991)
